Reaction: acetate (MNXM26) + 5-aminopentanoate (MNXM792) = 5-acetamidopentanoate (MNXM3186) + H2O (WATER)
Mass and charge balanced.
Compounds:
- acetate (MNXM26; chebi:30089), C2H3O2, charge -1, SMILES CC(=O)[O-]
- 5-aminopentanoate (MNXM792; chebi:356010), C5H11NO2, charge 0, SMILES [NH3+]CCCCC(=O)[O-]
- 5-acetamidopentanoate (MNXM3186; chebi:79193), C7H12NO3, charge -1, SMILES CC(=O)NCCCCC(=O)[O-]
- H2O (WATER; mnx:WATER), H2O, charge 0, SMILES [H]O[H]

The same reaction in each source database:
- KEGG: 5-Acetamidopentanoate + H2O <=> Acetate + 5-Aminopentanoate
- MetaCyc: 5-acetamidovalerate + H2O => 5-aminopentanoate + acetate
- Rhea: 5-acetamidopentanoate + H2O = 5-aminopentanoate + acetate
- ModelSEED: H2O + 5-Acetamidopentanoate = Acetate + 5-Aminopentanoate

Names: 5-acetamidopentanoate amidohydrolase; 5-Acetamidopentanoate amidohydrolase; R02276; 4-acetamidobutyrate deacetylase
EC numbers: 3.5.1; 3.5.1.-; 3.5.1.63 (4-acetamidobutyrate deacetylase)
Source identifiers: KEGG R02276, MetaCyc AMVAL-RXN, Rhea 42512, ModelSEED rxn01632
MetaNetX MNXR107422
